MNXR109874: 4-(phosphonooxy)threonine:NAD oxidoreductase

Reaction: NADH (MNXM10) + 3-amino-2-oxopropyl phosphate (MNXM1213) + CO2 (MNXM13) = 4-(phosphooxy)-L-threonine (MNXM759) + NAD(+) (MNXM8)
Mass and charge balanced.
Compounds:
- NADH (MNXM10; chebi:57945), C21H27N7O14P2, charge -2, SMILES NC(=O)C1=CN([C@@H]2O[C@H](COP(=O)([O-])OP(=O)([O-])OC[C@H]3O[C@@H](N4C=NC5=C4N=CN=C5N)[C@H](O)[C@@H]3O)[C@@H](O)[C@H]2O)C=CC1
- 3-amino-2-oxopropyl phosphate (MNXM1213; chebi:57279), C3H7NO5P, charge -1, SMILES [NH3+]CC(=O)COP(=O)([O-])[O-]
- CO2 (MNXM13; chebi:16526), CO2, charge 0, SMILES O=C=O
- 4-(phosphooxy)-L-threonine (MNXM759; chebi:58452), C4H8NO7P, charge -2, SMILES [NH3+][C@H](C(=O)[O-])[C@H](O)COP(=O)([O-])[O-]
- NAD(+) (MNXM8; chebi:57540), C21H26N7O14P2, charge -1, SMILES NC(=O)C1=CC=C[N+]([C@@H]2O[C@H](COP(=O)([O-])OP(=O)([O-])OC[C@H]3O[C@@H](N4C=NC5=C4N=CN=C5N)[C@H](O)[C@@H]3O)[C@@H](O)[C@H]2O)=C1
EC numbers: 1.1.1.262 (4-hydroxythreonine-4-phosphate dehydrogenase)

The same reaction in each source database:
- KEGG R05837 (4-(phosphonooxy)threonine:NAD oxidoreductase): O-Phospho-4-hydroxy-L-threonine + NAD+ <=> 3-Amino-2-oxopropyl phosphate + NADH + H+ + CO2
- MetaCyc RXN-13179: 4-phosphooxy-L-threonine + NAD+ => 3-amino-1-hydroxyacetone 1-phosphate + CO2 + NADH
- Rhea 32275: 4-(phosphooxy)-L-threonine + NAD(+) = 3-amino-2-oxopropyl phosphate + CO2 + NADH
- ModelSEED rxn11663 (4-(phosphonooxy)threonine:NAD oxidoreductase; R05837): NAD + 4-(Phosphonooxy)-threonine = NADH + CO2 + 3-Amino-2-oxopropyl phosphate
- ModelSEED rxn23444 (RXN-13179.c): NAD + 4-(Phosphonooxy)-L-threonine = NADH + CO2 + 3-Amino-2-oxopropyl phosphate
- VMH POTOR: Nicotinamide adenine dinucleotide + O-Phospho-4-hydroxy-L-threonine => Nicotinamide adenine dinucleotide - reduced + Carbon dioxide + 3-Amino-2-oxopropyl phosphate
